Kinetic measurements of one enzymatic reaction
Homo sapiens: pyridoxal phosphatase (EC 3.1.3.74).
  reverse direction; rate law Michaelis-Menten; pH 7.4, 37 °C; concentration(unknown compound) 2e-05 to 0.00016 mg/ml, concentration(Pyridoxamine phosphate) 1e-05 to 0.0001 M, Vmax 4.667e-06 ± 5e-07 mol s^-1 g^-1, Km(Pyridoxamine phosphate) 5.47e-05 ± 5.8e-06 M, Vmax/Km(Pyridoxamine phosphate) 416.7 s^-1 g^-1
  reverse direction; rate law Michaelis-Menten; pH 7.4, 37 °C; Km(Pyridoxamine phosphate) 3.4e-05 ± 4.7e-06 M, concentration(Pyridoxamine phosphate) 1.73e-06 to 4.14e-05 M, Vmax 6.333e-06 ± 5e-07 mol s^-1 g^-1, concentration(unknown compound) 3.4e-08 g, concentration(Mg2+) 0.004 M
  reverse direction; rate law Michaelis-Menten; recombinant; pH 7.4, 37 °C; kcat 0.45 s^-1, Vmax 7e-06 ± 1e-06 mol s^-1 g^-1, Km(Pyridoxamine phosphate) 8.06e-05 ± 7.2e-06 M, kcat/Km(Pyridoxamine phosphate) 5580 M^-1 s^-1, concentration(unknown compound) 2e-05 to 0.0003 M

Reaction: Phosphate + Pyridoxamine <-> H2O + Pyridoxamine phosphate (SABIO-RK)
Pathways: Metabolic pathways; Vitamin B6 metabolism
KEGG Reaction: R02494
MetaNetX Reaction: MNXR100763
Rhea Reaction: 25137
MetaCyc Reaction: RXN-14046